Organism: Homo sapiens
Source: UniProt location, location

Members (6):
CD160, CD40LG, TNF, TNFSF11, TNFSF13B, TNFSF14

Category: Soluble form]: Secreted